A drug

[Properties]
Formula: C8H16O2
Exact mass: 144.1150
Mol weight: 144.21

[Efficacy]
Antifungal

This drug is Octanoic acid (USAN/INN).
KEGG drug D05220
Also called: Caprylic acid (NF)

[Comment]
Same as: C06423

[Cross-references]
CAS: 124-07-2
PubChem: 47206939
ChEBI: 28837
PDB-CCD: OCA[PDBj]
LigandBox: D05220
J-GLOBAL: J2.013C
